eif3ea (ZFIN:ZDB-GENE-030131-3827)
Organism: Danio rerio
Type: Gene Ontology causal activity model

Annotated activities:
- eif3ea acts causally upstream of or within embryonic viscerocranium morphogenesis [DOI:10.1007/s10695-006-9118-1]
- eif3ea acts causally upstream of or within pigmentation [DOI:10.1007/s10695-006-9118-1]
- eif3ea acts causally upstream of or within camera-type eye development [DOI:10.1007/s10695-006-9118-1]